Pathway: glycogen biosynthesis
Organism: Escherichia coli O1:K1 / APEC

Class: Glycan biosynthesis

Member: Glycogen synthase, gene glgA (Ecok1_34080), UniProt A1AGW2, EC 2.4.1.21
  [(1->4)-alpha-D-glucosyl](n) + ADP-alpha-D-glucose = [(1->4)-alpha-D-glucosyl](n+1) + ADP + H(+) [RHEA:18189]
  Evidence for the pathway: by sequence model
Member: 1,4-alpha-glucan branching enzyme GlgB, gene glgB (Ecok1_34110), UniProt A1AGW5, EC 2.4.1.18
  Transfers a segment of a (1->4)-alpha-D-glucan chain to a primary hydroxy group in a similar glucan chain.
  Evidence for the pathway: by sequence model
